emodin dianthrone (cpd25732) in ModelSEED biochemistry

formula C30H20O8, charge 0, mass 508.0; SMILES C=c1cc(O)c2c(O)c3c(O)cc(O)cc3/c(=c3\c4cc(O)cc(O)c4c(O)c4c(O)cc(=C)cc34)c2c1; InChIKey UVIGBYSMSOZUET-VHXPQNKSSA-N

MetaCyc CPD-9558

Formed in:
- O2 + 2 1,3,8-Trihydroxy-6-methylanthrone => 2 H2O + emodin dianthrone (rxn25349)
Consumed in:
- O2 + emodin dianthrone <=> 2 H2O + 1,3,4,6,8,15-Hexahydroxy-10,13-dimethyl-dibenzo[a,o]perylene-7,16-dione (rxn25350)
- O2 + emodin dianthrone + Donor-H2 <=> 2 H2O + 2 H+ + Acceptor + 1,3,4,6,8,15-Hexahydroxy-10,13-dimethyl-dibenzo[a,o]perylene-7,16-dione (rxn44325)
- H2O + emodin dianthrone => Emodin + 1,3,8-Trihydroxy-6-methylanthrone (rxn44893)